Enzyme: tyrosine-ester sulfotransferase
EC 2.8.2.9
Class: Transferases > Transferring sulfur-containing groups > Sulfotransferases
Systematic name: 3'-phosphoadenylyl-sulfate:L-tyrosine-methyl-ester sulfonotransferase
Also called: aryl sulfotransferase IV; L-tyrosine methyl ester sulfotransferase; 3'-phosphoadenylyl-sulfate:L-tyrosine-methyl-ester sulfotransferase

Reaction:
- 3'-phosphoadenylyl sulfate + L-tyrosine methyl ester = adenosine 3',5'-bisphosphate + L-tyrosine methyl ester 4-sulfate

Reactions in KEGG:
- 3'-Phosphoadenylyl sulfate + L-Tyrosine methyl ester <=> Adenosine 3',5'-bisphosphate + L-Tyrosine methyl ester 4-sulfate (R04213)

Substrates:
- 3'-phosphoadenylyl sulfate; L-tyrosine methyl ester

Products:
- adenosine 3',5'-bisphosphate; L-tyrosine methyl ester 4-sulfate

Comment:
- Phenols and organic hydroxylamines can act as acceptors (cf. EC 2.8.2.1 aryl sulfotransferase).

History:
- EC 2.8.2.9 created 1972, deleted 1980, reinstated 1984

References:
- Duffel MW and Jakoby WB. On the mechanism of aryl sulfotransferase. J Biol Chem 256:11123-7 (1981) PMID:6945304
- Mattock P and Jones JG. Partial purification and properties of an enzyme from rat liver that catalyses the sulphation of L-tyrosyl derivatives. Biochem J 116:797-803 (1970) PMID:5441369
- Sekura RD and Jakoby WB. Aryl sulfotransferase IV from rat liver. Arch Biochem Biophys 211:352-9 (1981) PMID:6946725
